Protein: Vasp (vasodilator-stimulated phosphoprotein)
Species: Mus musculus
Database: PhosphoSitePlus regulatory sites
Protein type: Cytoskeletal; Motility/polarity/chemotaxis
UniProt: P70460

Modified sites with a known effect (3):
- S153 phosphorylation: EHMERRVsNAGGPPA | function: molecular association, regulation | process: cytoskeletal reorganization | protein binding: ACTB (disrupted); Abl iso4 (induced) | note: Abolishes actin polymerization | PMID 12087107; 21795685
- S235 phosphorylation: GAKLRKVsKQEEASG | function: molecular association, regulation; intracellular localization | process: cytoskeletal reorganization; transcription, altered | protein binding: ACTR3B (disrupted); Arp3 (disrupted); ACTG1 (disrupted); MYO1C (disrupted); Abl iso4 (induced); MYO5A (disrupted); ARP2 (disrupted); MYO1B (disrupted) | PMID 12087107; 33976159; 36350314; 37019383
- S317 phosphorylation: TTLPRMKsSSSVTTS | function: molecular association, regulation | process: cell adhesion, induced | note: increased actin filament binding in vitro, increased aggregation of cells, increased VASP at cell-cell adhesions | PMID 21945940
